Reaction: 4-(3-methylbut-2-enyl)-L-abrine (MNXM10185) + S-adenosyl-L-homocysteine (MNXM1102167) + H(+) (MNXM1) = 4-(3-methylbut-2-enyl)-L-tryptophan (MNXM1107073) + S-adenosyl-L-methionine (MNXM1363767)
Mass and charge balanced.
Compounds:
- 4-(3-methylbut-2-enyl)-L-abrine (MNXM10185; chebi:67248), C17H22N2O2, charge 0, SMILES C[NH2+][C@@H](CC1=CNC2=CC=CC(CC=C(C)C)=C12)C(=O)[O-]
- S-adenosyl-L-homocysteine (MNXM1102167; chebi:57856), C14H20N6O5S, charge 0, SMILES NC1=NC=NC2=C1N=CN2[C@@H]1O[C@H](CSCC[C@H]([NH3+])C(=O)[O-])[C@@H](O)[C@H]1O
- H(+) (MNXM1; mnx:PROTON), H, charge 1, SMILES [H+]
- 4-(3-methylbut-2-enyl)-L-tryptophan (MNXM1107073; chebi:58209), C16H20N2O2, charge 0, SMILES CC(C)=CCC1=C2C(C[C@H]([NH3+])C(=O)[O-])=CNC2=CC=C1
- S-adenosyl-L-methionine (MNXM1363767; chebi:59789), C15H23N6O5S, charge 1, SMILES C[S+](CC[C@H]([NH3+])C(=O)[O-])C[C@H]1O[C@@H](N2C=NC3=C2N=CN=C3N)[C@H](O)[C@@H]1O

The same reaction in each source database:
- KEGG: 4-(3-Methylbut-2-enyl)-L-tryptophan + S-Adenosyl-L-methionine <=> 4-Dimethylallyl-L-abrine + S-Adenosyl-L-homocysteine
- MetaCyc: S-adenosyl-L-methionine + 4-prenyl-L-tryptophan => 4-prenyl-L-abrine + S-adenosyl-L-homocysteine + 2 H+
- Rhea: 4-(3-methylbut-2-enyl)-L-tryptophan + S-adenosyl-L-methionine = 4-(3-methylbut-2-enyl)-L-abrine + S-adenosyl-L-homocysteine + H(+)
- ModelSEED: S-Adenosyl-L-methionine + 4-(3-Methylbut-2-enyl)-L-tryptophan = S-Adenosyl-homocysteine + H+ + 4-DMA L-abrine

Names: S-adenosyl-L-methionine:4-(3-methylbut-2-enyl)-L-tryptophan N-methyltransferase; RXN-11386.c; 4-dimethylallyltryptophan N-methyltransferase
EC numbers: 2.1.1.261 (4-dimethylallyltryptophan N-methyltransferase)
Source identifiers: KEGG R10166, MetaCyc RXN-11386, Rhea 34435, ModelSEED rxn21759
MetaNetX MNXR113532
